A KEGG ortholog group

[Reactions catalysed]
Phenylacetyl-CoA + Oxygen + NADPH + H+ <=> 2-(1,2-Epoxy-1,2-dihydrophenyl)acetyl-CoA + H2O + NADP+ (R09838)

[Pathways]
Phenylalanine metabolism (map00360)
Metabolic pathways (map01100)
Microbial metabolism in diverse environments (map01120)

[Modules]
Phenylacetate degradation, phenylaxetate => acetyl-CoA/succinyl-CoA (M00878)

[Functional classification]
Enzymes > 1. Oxidoreductases > 1.14  Acting on paired donors, with incorporation or reduction of molecular oxygen > 1.14.13  With NADH or NADPH as one donor, and incorporation of one atom of oxygen into the other donor > 1.14.13.149  phenylacetyl-CoA 1,2-epoxidase

The ortholog described above: ring-1,2-phenylacetyl-CoA epoxidase subunit PaaA
KEGG ortholog K02609
Symbol: paaA
EC: 1.14.13.149

[Genes in model organisms]
Escherichia coli K-12 MG1655: paaA

[Cross-references]
COG: COG3396

[References]
Ferrandez A et al. Catabolism of phenylacetic acid in Escherichia coli. Characterization of a new aerobic hybrid pathway. J Biol Chem 273:25974-86 (1998) PMID:9748275
Teufel R et al. Bacterial phenylalanine and phenylacetate catabolic pathway revealed. Proc Natl Acad Sci U S A 107:14390-5 (2010) doi:10.1073/pnas.1005399107
Teufel R et al. Studies on the mechanism of ring hydrolysis in phenylacetate degradation: a metabolic branching point. J Biol Chem 286:11021-34 (2011) doi:10.1074/jbc.M110.196667
